One subsystem of yeast-GEM, a genome-scale metabolic model of Saccharomyces cerevisiae S288C, version 9.1.1: 21 reactions and 21 genes.

1. 5'-nucleotidase (CMP), EC 3.1.3.-
   CMP + H2O → cytidine + phosphate  (cytoplasm)
   Genes: PHM8 or SDT1
   Evidence: PMID 11934891, 23670538
   KEGG R00511; MetaNetX MNXR102034

2. 5'-nucleotidase (UMP), EC 3.1.3.-
   H2O + UMP → phosphate + uridine  (cytoplasm)
   Genes: PHM8 or SDT1
   Evidence: PMID 11934891, 23670538
   KEGG R00963; MetaNetX MNXR102032

3. NAD diphosphatase, EC 3.6.1.22
   H2O + NAD → AMP + 2 H+ + NMN  (peroxisome)
   Genes: NPY1
   KEGG R00103; MetaNetX MNXR101861

4. NAD kinase, EC 2.7.1.23, 2.7.1.86
   ATP + NAD → ADP + H+ + NADP(+)  (cytoplasm)
   Genes: YEF1 or UTR1
   Evidence: PMID 15978040
   KEGG R00104; MetaNetX MNXR101882

5. NAD kinase, EC 2.7.1.23, 2.7.1.86
   ATP + NAD → ADP + H+ + NADP(+)  (mitochondrion)
   Genes: YEF1 or UTR1 or POS5
   Evidence: PMID 15978040
   KEGG R00104; MetaNetX MNXR101882

6. NAD nucleosidase nuclear, EC 3.5.1.-
   H2O + NAD → ADP-ribose + H+ + nicotinamide  (nucleus)
   Genes: SIR2 or HST4 or HST1 or HST3 or HST2
   Evidence: PMID 17482543
   KEGG R00102; MetaNetX MNXR101888

7. NAD synthase, EC 6.3.5.1
   ATP + deamido-NAD(+) + H2O + L-glutamine ⇌ AMP + diphosphate + H+ + L-glutamate + NAD  (nucleus)
   Genes: QNS1
   Evidence: PMID 12771147
   KEGG R00257; MetaNetX MNXR97678

8. NADH kinase, EC 2.7.1.23, 2.7.1.86
   ATP + NADH → ADP + H+ + NADPH  (cytoplasm)
   Genes: YEF1 or UTR1
   Evidence: PMID 15978040
   KEGG R00105; MetaNetX MNXR106390

9. NADH kinase mitochondrial, EC 2.7.1.23, 2.7.1.86
   ATP + NADH → ADP + H+ + NADPH  (mitochondrion)
   Genes: YEF1 or UTR1 or POS5
   Evidence: PMID 15978040
   KEGG R00105; MetaNetX MNXR106390

10. NAPRtase, EC 6.3.4.21
   ATP + H2O + nicotinate + PRPP → ADP + diphosphate + nicotinic acid D-ribonucleotide + phosphate  (mitochondrion)
   Genes: NPT1
   KEGG R01724; MetaNetX MNXR101909

11. nicotinamide-nucleotide adenylyltransferase, EC 2.7.7.1, 2.7.7.18
   ATP + H+ + NMN → diphosphate + NAD  (nucleus)
   Genes: NMA2 or NMA1
   Evidence: PMID 15078171
   KEGG R00137; MetaNetX MNXR95841

12. nicotinate-nucleotide diphosphorylase (carboxylating), EC 2.4.2.19
   2 H+ + PRPP + quinolinate → CO2 + diphosphate + nicotinic acid D-ribonucleotide  (cytoplasm)
   Genes: BNA6
   KEGG R03348; MetaNetX MNXR101980

13. nicotinate-nucleotide adenylyltransferase, EC 2.7.7.1, 2.7.7.18
   ATP + H+ + nicotinic acid D-ribonucleotide → deamido-NAD(+) + diphosphate  (cytoplasm)
   Genes: NMA2 or NMA1
   Evidence: PMID 15078171
   KEGG R03005; MetaNetX MNXR101978

14. NAD synthase, EC 6.3.5.1
   ATP + deamido-NAD(+) + H2O + L-glutamine → AMP + diphosphate + H+ + L-glutamate + NAD  (cytoplasm)
   Genes: QNS1
   Evidence: PMID 12771147
   KEGG R00257; MetaNetX MNXR97678

15. nicotinate-nucleotide diphosphorylase (carboxylating), EC 2.4.2.19
   2 H+ + PRPP + quinolinate → CO2 + diphosphate + nicotinic acid D-ribonucleotide  (mitochondrion)
   Genes: BNA6
   KEGG R03348; MetaNetX MNXR101980

16. purine-nucleoside phosphorylase, EC 2.4.2.1, 2.4.2.28, 3.2.2.3
   nicotinamide riboside + phosphate → alpha-D-ribose 1-phosphate(2-) + H+ + nicotinamide  (cytoplasm)
   Genes: PNP1
   Evidence: PMID 17482543
   KEGG R02294; MetaNetX MNXR103048

17. nicotinamidase, EC 3.5.1.19
   H2O + nicotinamide → ammonium + nicotinate  (cytoplasm)
   Genes: PNC1
   KEGG R01268; MetaNetX MNXR101977

18. NAPRtase, EC 6.3.4.21
   ATP + H2O + nicotinate + PRPP → ADP + diphosphate + nicotinic acid D-ribonucleotide + phosphate  (cytoplasm)
   Genes: NPT1
   KEGG R01724; MetaNetX MNXR101909

19. nicotinamide N-methyltransferase, EC 2.1.1.-
   nicotinamide + S-adenosyl-L-methionine → 1-methylnicotinamide + S-adenosyl-L-homocysteine  (cytoplasm)
   Genes: NNT1
   Evidence: PMID 12736687
   KEGG R01269; MetaNetX MNXR101981

20. ribosylnicotinamide kinase, EC 2.7.1.173, 2.7.1.22
   ATP + nicotinamide riboside → ADP + H+ + NMN  (cytoplasm)
   Genes: NRK1
   Evidence: PMID 15137942
   KEGG R02324; MetaNetX MNXR104069

21. nicotinamide-nucleotide adenylyltransferase, EC 2.7.7.1, 2.7.7.18
   ATP + H+ + NMN → diphosphate + NAD  (cytoplasm)
   Genes: POF1 or NMA1
   Evidence: PMID 15078171
   KEGG R00137; MetaNetX MNXR95841

Genes: PHM8, SDT1, NPY1, YEF1, UTR1, POS5, SIR2, HST4, HST1, HST3, HST2, QNS1, NPT1, PNC1, NNT1, POF1, NMA1, NMA2, BNA6, PNP1, NRK1

Subsystem: Nicotinate and nicotinamide metabolism